Il17rc: innate immunity interactions
Curated in InnateDB. Organism: Mus musculus.

IL17A interacts with Il17rc (physical association). fluorescence-activated cell sorting, epithelial cell, embryonic kidney cell line, PMID 17911633
IL17F interacts with Il17rc (physical association). fluorescence-activated cell sorting, epithelial cell, embryonic kidney cell line, PMID 17911633
Il17f interacts with Il17rc (physical association). fluorescence-activated cell sorting, epithelial cell, embryonic kidney cell line, PMID 17911633; pull down, PMID 21993849